Organism: Homo sapiens
Category: Metabolic

Summary:
Metabolites of Methylprednisone are predicted with biotransformer.

Proteins:
Cytochrome P450 3A4 (CYP3A4, P08684)

Compounds and other labels in the diagram:
Liver

References:
PMID 35536252

Pathway: Methylprednisone Predicted Metabolism Pathway (PW176393)